Lipopolysaccharide biosynthesis in Escherichia coli (strain K12 / MC4100 / BW2952)

Class: Bacterial outer membrane biogenesis

Member: Bifunctional polymyxin resistance protein ArnA, gene arnA (BWG_2028), UniProt C4ZU97, EC 2.1.2.13, 1.1.1.305
  UDP-alpha-D-glucuronate + NAD(+) = UDP-beta-L-threo-pentopyranos-4-ulose + CO2 + NADH [RHEA:24702]
  UDP-4-amino-4-deoxy-beta-L-arabinose + (6R)-10-formyltetrahydrofolate = UDP-4-deoxy-4-formamido-beta-L-arabinose + (6S)-5,6,7,8-tetrahydrofolate + H(+) [RHEA:24706]
  Function: Bifunctional enzyme that catalyzes the oxidative decarboxylation of UDP-glucuronic acid (UDP-GlcUA) to UDP-4-keto-arabinose (UDP-Ara4O) and the addition of a formyl group to UDP-4-amino-4-deoxy-L-arabinose (UDP-L-Ara4N) to form UDP-L-4-formamido-arabinose (UDP-L-Ara4FN). The modified arabinose is attached to lipid A and is required for resistance to polymyxin and cationic antimicrobial peptides.
  Evidence for the pathway: by sequence model
Member: UDP-4-amino-4-deoxy-L-arabinose--oxoglutarate aminotransferase, gene arnB (BWG_2026), UniProt C4ZU95, EC 2.6.1.87
  UDP-4-amino-4-deoxy-beta-L-arabinose + 2-oxoglutarate = UDP-beta-L-threo-pentopyranos-4-ulose + L-glutamate [RHEA:24710]
  Cofactors: pyridoxal 5'-phosphate
  Function: Catalyzes the conversion of UDP-4-keto-arabinose (UDP-Ara4O) to UDP-4-amino-4-deoxy-L-arabinose (UDP-L-Ara4N). The modified arabinose is attached to lipid A and is required for resistance to polymyxin and cationic antimicrobial peptides.
  Evidence for the pathway: by sequence model
Member: Undecaprenyl-phosphate 4-deoxy-4-formamido-L-arabinose transferase, gene arnC (BWG_2027), UniProt C4ZU96, EC 2.4.2.53
  UDP-4-deoxy-4-formamido-beta-L-arabinose + di-trans,octa-cis-undecaprenyl phosphate = 4-deoxy-4-formamido-alpha-L-arabinopyranosyl di-trans,octa-cis-undecaprenyl phosphate + UDP [RHEA:27722]
  Location: Cell inner membrane; Multi-pass membrane protein
  Function: Catalyzes the transfer of 4-deoxy-4-formamido-L-arabinose from UDP to undecaprenyl phosphate. The modified arabinose is attached to lipid A and is required for resistance to polymyxin and cationic antimicrobial peptides.
  Evidence for the pathway: by sequence model
Member: 2-dehydro-3-deoxyphosphooctonate aldolase, gene kdsA (BWG_1040), UniProt C4ZTQ6, EC 2.5.1.55
  D-arabinose 5-phosphate + phosphoenolpyruvate + H2O = 3-deoxy-alpha-D-manno-2-octulosonate-8-phosphate + phosphate [RHEA:14053]
  Location: Cytoplasm
  Evidence for the pathway: by sequence model
Member: 3-deoxy-manno-octulosonate cytidylyltransferase, gene kdsB (BWG_0770), UniProt C4ZQ44, EC 2.7.7.38
  3-deoxy-alpha-D-manno-oct-2-ulosonate + CTP = CMP-3-deoxy-beta-D-manno-octulosonate + diphosphate [RHEA:23448]
  Location: Cytoplasm
  Evidence for the pathway: by sequence model
